mitochondrial division protein 1
KEGG ortholog K17970
Symbol: MDV1, FIS2

Pathways
  Peroxisome - yeast (map04149)

Functional classification
  KEGG Orthology (KO) > Brite Hierarchies > Protein families: genetic information processing > Mitochondrial biogenesis
  Mitochondrial biogenesis > Mitochondrial quality control factors > Mitochondrial dynamics > Fission and Fusion factors

Genes in model organisms
  Saccharomyces cerevisiae (budding yeast): MDV1, CAF4
  Schizosaccharomyces pombe (fission yeast): mdv1

Cross-references
  COG: COG2319

References
  Tieu Q et al. The WD repeat protein, Mdv1p, functions as a molecular adaptor by interacting with Dnm1p and Fis1p during mitochondrial fission. J Cell Biol 158:445-52 (2002) doi:10.1083/jcb.200205031
